C4a
Organism: Mus musculus
Protein name: Complement C4-A

Receptors in cell-cell communication lists:
1. C3ar1 (C3a anaphylatoxin chemotactic receptor): listed by CellChatDB v2, LIANA mouse consensus, Yuzwa 2016; COMPLEMENT signalling; secreted signaling; PMID 16234578
2. C5ar2 (C5a anaphylatoxin chemotactic receptor 2): listed by LIANA mouse consensus
3. Cd46 (Membrane cofactor protein): listed by LIANA mouse consensus
4. Cr2 (Complement receptor type 2): listed by LIANA mouse consensus
5. Nrp1 (Neuropilin-1): listed by LIANA mouse consensus